C1x-C2x:*-*:C2y+C2y-C2y+C2y; C1z-C2y:C1a-*:C1z+C2y+N1y-C1z+C2y+N1y; C2y-C1y:*-*:C1b+C1z+C2y-C1b+C1z+C2y; N2x-N1y:*-Z:C1z+C2y-C1z+C2y; Z-Z:*-N1y:N1y-N1y
KEGG reaction class RC02051 (atom-type changes at the reaction centre, the different atoms and the matched atoms)

Substrate-product pairs
- Cobalt-precorrin 6 / Cobalt-precorrin 5B

Reactions
- Cobalt-precorrin 5B + S-Adenosyl-L-methionine <=> Cobalt-precorrin 6 + S-Adenosyl-L-homocysteine (R07773)

Pathways
- Porphyrin metabolism (rn00860)
- Metabolic pathways (rn01100)
- Biosynthesis of cofactors (rn01240)

Orthologs
- cobalt-precorrin-5B (C1)-methyltransferase [EC:2.1.1.195] (K02188)
